Pathway: pyridoxal 5'-phosphate biosynthesis
Organism: Francisella tularensis subsp. mediasiatica (strain FSC147)

Class: Cofactor biosynthesis

Member: Pyridoxal 5'-phosphate synthase subunit PdxS, gene pdxS (FTM_1393), UniProt B2SDL5, EC 4.3.3.6
  aldehydo-D-ribose 5-phosphate + D-glyceraldehyde 3-phosphate + L-glutamine = pyridoxal 5'-phosphate + L-glutamate + phosphate + 3 H2O + H(+) [RHEA:31507]
  Function: Catalyzes the formation of pyridoxal 5'-phosphate from ribose 5-phosphate (RBP), glyceraldehyde 3-phosphate (G3P) and ammonia. The ammonia is provided by the PdxT subunit. Can also use ribulose 5-phosphate and dihydroxyacetone phosphate as substrates, resulting from enzyme-catalyzed isomerization of RBP and G3P, respectively.
  Evidence for the pathway: by sequence model
Member: Pyridoxal 5'-phosphate synthase subunit PdxT, gene pdxT (FTM_1392), UniProt B2SDL4, EC 4.3.3.6, 3.5.1.2
  aldehydo-D-ribose 5-phosphate + D-glyceraldehyde 3-phosphate + L-glutamine = pyridoxal 5'-phosphate + L-glutamate + phosphate + 3 H2O + H(+) [RHEA:31507]
  L-glutamine + H2O = L-glutamate + NH4(+) [RHEA:15889]
  Evidence for the pathway: by sequence model
